UBA2 (SGD:S000002798)
Organism: Saccharomyces cerevisiae S288C
Type: Gene Ontology causal activity model

Annotated activities:
- UBA2 acts in protein sumoylation [mutant phenotype: PMID 9312010]
- UBA2 has zinc ion binding [automatically integrated combinatorial: PMID 30358795]
Other statements:
- UBA2 (contributes to SUMO activating enzyme activity (input SMT3)) [mutant phenotype: PMID 9312010]
- UBA2 (located in nucleus) [direct assay: PMID 7629121]
- UBA2 (part of SUMO activating enzyme complex) [physical interaction: PMID 9312010]